Organism: Pseudomonas aeruginosa PAO1
Location: Periplasmic
General function: transport

Gene Ontology
Component: outer membrane-bounded periplasmic space
Process: transport

Protein: probable c4-dicarboxylate-binding protein (PA4616)